ITGB1-RACK1 complex
Homo sapiens, CORUM

The integrin beta subunit cytoplasmic domains are important for activation-dependent cell adhesion and adhesion-dependent signaling events. An interaction between integrin beta subunit cytoplasmic domain and Rack1, a Trp-Asp (WD) repeat protein that bind activated protein kinase C, has been shown. The Rack1-binding site on integrin beta 2 subunit resides within a conserved, membrane-proximal region. Rack1 co-immunoprecipitates with at least two different beta integrins, beta 1 integrins in 293T cells and beta 2 integrins in JY lymphoblastoid cells. The findings suggest that Rack1 may link protein kinase C directly to integrins and participate in the regulation of integrin functions.

Functions: protein kinase C binding; regulation of integrin-mediated signaling pathway
Cell line: 293T cells
Purification: two hybrid; coimmunoprecipitation
Reference: PMID 9442085

Subunits (2):
- ITGB1 (integrin subunit beta 1): Integrin beta-1
- RACK1 (receptor for activated C kinase 1): Small ribosomal subunit protein RACK1
